Relations of Homo sapiens DICER1-AS1 in Comparative Toxicogenomics Database, through Pathway Commons
Pathway Commons computed the links between genes from records about chemicals. Many just mean that two genes share a chemical or a treatment in the cited papers.

DICER1-AS1 has its expression controlled by NOG [PMID 27188386].
DICER1-AS1 is affected by 17beta-estradiol [PMID 31614463]; CH-223191 [PMID 28655636]; aflatoxin B1 [PMID 27153756, 30157460]; avobenzone [PMID 31016361]; benzo[a]pyrene [PMID 26238291, 30157460]; benzo[e]pyrene [PMID 30157460]; dorsomorphin [PMID 27188386]; leflunomide [PMID 28988120]; mercury dibromide [PMID 26272509, 27188386]; methapyrilene [PMID 30157460]; methylmercury chloride [PMID 28001369]; nickel atom [PMID 24768652, 25583101]; phenylmercury acetate [PMID 26272509, 27188386]; propofol [PMID 35238236]; silicon dioxide [PMID 25895662]; sodium dodecyl sulfate [PMID 31734321]; thimerosal [PMID 27188386]; valproic acid [PMID 23179753, 25192806, 26272509, 27188386, 29154799]; vorinostat [PMID 27188386].